Organism: Pseudomonas aeruginosa (strain UCBPP-PA14)

Member: Pyochelin synthase PchD, gene pchD (PA14_09240), UniProt A0A0H2ZF83, EC 6.2.1.61
  salicylate + holo-[ACP] + ATP => salicyl-[ACP] + AMP + diphosphate [RHEA:61648] PMID:10555976
  Function: Involved in the biosynthesis of the siderophore pyochelin (PubMed:10555976). Specifically adenylates salicylate and loads it onto the holo form of PchE via a thioester linkage to the phosphopanthetheine moiety (PubMed:10555976). Is also involved in the synthesis of the antifungal antibiotic dihydroaeruginoic acid (Dha or hydroxyphenyl-thiazolinyl-carboxylate), a precursor of pyochelin (By similarity).
  Evidence for the pathway: experimental (PMID:10555976)
Member: Pyochelin synthetase PchE, gene pchE (PA14_09270), UniProt A0A0H2ZGB9, EC 6.2.1.69
  holo-[peptidyl-carrier protein] + L-cysteine + ATP => L-cysteinyl-[peptidyl-carrier protein] + AMP + diphosphate [RHEA:61680] PMID:10555976
  Cofactors: pantetheine 4'-phosphate
  Evidence for the pathway: experimental (PMID:10555976)
Member: Pyochelin synthetase PchF, gene pchF (PA14_09280), UniProt A0A0H2ZGJ4, EC 6.2.1.69
  holo-[peptidyl-carrier protein] + L-cysteine + ATP => L-cysteinyl-[peptidyl-carrier protein] + AMP + diphosphate [RHEA:61680] PMID:10555976
  Cofactors: pantetheine 4'-phosphate
  Evidence for the pathway: experimental (PMID:10555976)

Pathway: Siderophore biosynthesis in Pseudomonas aeruginosa (strain UCBPP-PA14).
